indole-3-acetate inactivation VIII

Source: MetaCyc pathway diagram

Identifier: PWY-6219

Processes:
1. (indol-3-yl)acetate + ala + ATP => AMP + IAA-Ala + diphosphate + H+
   catalysed by: indole-3-acetyl amido synthetase
2. ATP + glu + (indol-3-yl)acetate => H+ + diphosphate + IAA-Glu + AMP
   catalysed by: indole-3-acetyl amido synthetase; indole-3-acetyl-amido synthetase
3. asp + (indol-3-yl)acetate + ATP => IAA-Asp + diphosphate + H+ + AMP
   catalysed by: indole-3-acetyl amido synthetase; indole-3-acetyl-amido synthetase
4. ATP + val + (indol-3-yl)acetate => AMP + IAA-Val + diphosphate + H+
   catalysed by: indole-3-acetyl amido synthetase; indole-3-acetyl-amido synthetase
5. ATP + phe + (indol-3-yl)acetate => H+ + diphosphate + AMP + IAA-Phe
   catalysed by: indole-3-acetyl amido synthetase; indole-3-acetyl-amido synthetase
6. leu + ATP + (indol-3-yl)acetate => diphosphate + IAA-Leu + H+ + AMP
   catalysed by: indole-3-acetyl amido synthetase
7. (indol-3-yl)acetate + gln + ATP => H+ + diphosphate + IAA-Gln + AMP
   catalysed by: indole-3-acetyl amido synthetase
